Regulated entity: RPA2
Type: protein
Organism: Homo sapiens
Identifier: P15927
Protein name: Replication protein A 32 kDa subunit

Curated causal relations that act on it:
1. RAD23B (Lysine-specific demethylase RAD23B) up-regulates the activity of RPA2 by binding.
  Evidence (PMID 24086043): GG-NER is initiated by the GG-NER specific factor XPC-RAD23B, in some cases with the help of UV-DDB (UV-damaged DNA-binding protein). TC-NER is initiated by RNA polymerase stalled at a lesion with the help of TC-NER specific factors CSA, CSB, and XAB2. Both pathways require the core NER factors to complete the excision process The core NER dual incision reaction has been reconstituted in vitro with purified factors using XPC-RAD23B, TFIIH, XPA, RPA, XPG, and ERCC1-XPF (Aboussekhra et al. 1995; Mu et al. 1995; Araujo et al. 2000). The core NER dual incision reaction has been reconstituted in vitro with purified factors using XPC-RAD23B, TFIIH, XPA, RPA, XPG, and ERCC1-XPF (Aboussekhra et al. 1995; Mu et al. 1995; Araujo et al. 2000). Functional studies revealed that XPC-RAD23B is the initial damage recognition factor in this system, as the presence of XPC-RAD23B is required for assembly of the other core NER factors and progression through the NER pathway both in vitro and in vivo
2. ATM (Serine-protein kinase ATM) up-regulates RPA2 by phosphorylation at Thr21 (YGGAGGYtQSPGGFG).
  Evidence (PMID 14872059; Homo sapiens): Replication protein a (rpa) is a single-stranded dna (ssdna) binding protein involved in various processes, including nucleotide excision repair and dna replication. The 32 kda subunit of rpa (rpa32) is phosphorylated in response to various dna-damaging agents, and two protein kinases, ataxia-telangiectasia mutated (atm) and the dna-dependent protein kinase (dna-pk) have been implicated in dna damage-induced phosphorylation of rpa32we show that both dna-pk and atm phosphorylate rpa32 on thr21 in vitro.
3. CDK1 (Cyclin-dependent kinase 1) up-regulates the activity of RPA2 by phosphorylation at Ser29 (QSPGGFGsPAPSQAE), Ser23 (GAGGYTQsPGGFGSP).
  Evidence (PMID 1318195; Homo sapiens): Cdc2 family kinases phosphorylate a human cell dna replication factor, rpa, and activate dna replication. therefore, the serines on rpa p34 that were necessary for phosphorylation by cdc2 kinase were also necessary for phosphorylation in the cell
4. PIAS4 (E3 SUMO-protein ligase PIAS4) up-regulates RPA2 by phosphorylation at Ser8 (MWNSGFEsYGSSSYG), Ser4 (sGFESYGS).
  Evidence (PMID 20016603; Homo sapiens): Pias1 and pias4 promote brca1 accumulation and sumoylation, rpa phosphorylation, and dsb repair furthermore, phosphorylation of the 34 kda subunit of rpa on ser-4 and ser-8 (ps4/ps8) in response to ir or camptothecin treatment was diminished by pias4 depletion, while pias1 depletion impaired ir-induced but not camptothecin-induced rpa phosphorylation
5. PRKDC (DNA-dependent protein kinase catalytic subunit) up-regulates RPA2 by phosphorylation at Thr21 (YGGAGGYtQSPGGFG).
  Evidence (PMID 14872059; Homo sapiens): Replication protein a (rpa) is a single-stranded dna (ssdna) binding protein involved in various processes, including nucleotide excision repair and dna replication. The 32 kda subunit of rpa (rpa32) is phosphorylated in response to various dna-damaging agents, and two protein kinases, ataxia-telangiectasia mutated (atm) and the dna-dependent protein kinase (dna-pk) have been implicated in dna damage-induced phosphorylation of rpa32we show that both dna-pk and atm phosphorylate rpa32 on thr21 in vitro.
6. PRPF19 (Pre-mRNA-processing factor 19) up-regulates the activity of RPA2 by polyubiquitination.
  Evidence (PMID 24332808; Homo sapiens, HeLa cell): PRP19 is a ubiquitin ligase involved in pre-mRNA splicing and the DNA damage response (DDR). PRP19 ubiquitylates RPA and promotes ATRIP recruitment.
7. PIAS1 (E3 SUMO-protein ligase PIAS1) up-regulates RPA2 by sumoylation.
  Evidence (PMID 20016603; Homo sapiens): Pias1 and pias4 promote brca1 accumulation and sumoylation, rpa phosphorylation, and dsb repair
8. ACD (Adrenocortical dysplasia protein homolog) down-regulates the activity of RPA2 by binding; acting in Shelterin complex.
  Evidence (PMID 18680434): The current model for how telomeres repress ATR signaling proposes that POT1/TPP1 prevents the binding of RPA to the single-stranded telomeric DNA
9. POT1 (Protection of telomeres protein 1) down-regulates the activity of RPA2 by binding; acting in Shelterin complex.
  Evidence (PMID 18680434): The current model for how telomeres repress ATR signaling proposes that POT1/TPP1 prevents the binding of RPA to the single-stranded telomeric DNA
10. PRKDC (DNA-dependent protein kinase catalytic subunit) down-regulates the activity of RPA2 by phosphorylation at Ser13 (FESYGSSsYGGAGGY), Ser12 (GFESYGSsSYGGAGG), Ser11 (SGFESYGsSSYGGAG).
  Evidence (PMID 9295339; in vitro): We showed previously that UV irradiation increases phosphorylation of the p34 subunit of human replication protein A (RPA) and that this hyperphosphorylation correlated with loss of activity of the DNA replication complex.   we detected phosphorylation of the RPA complex by DNA-PK on RPA-p34 sites Ser-23, Ser-29, and Ser-11, -12, or -13
11. ATM (Serine-protein kinase ATM) acts, with unknown effect, on RPA2 by phosphorylation at Thr21 (YGGAGGYtQSPGGFG).
  Evidence (PMID 14872059; Homo sapiens): Atm and dna?PK Phosphorylate rpa32 thr21in vitro and in vivo
12. ATR (Serine/threonine-protein kinase ATR) acts, with unknown effect, on RPA2 by phosphorylation at Ser33 (GFGSPAPsQAEKKSR).
  Evidence (PMID 19843584; Homo sapiens): Atr phosphorylates s33 in response to replication stress
13. PRKDC (DNA-dependent protein kinase catalytic subunit) acts, with unknown effect, on RPA2 by phosphorylation at Thr21 (YGGAGGYtQSPGGFG), Ser33 (GFGSPAPsQAEKKSR).
  Evidence (PMID 14872059; Homo sapiens): We show that both dna-pk and atm phosphorylate rpa32 on thr21 in vitro.
  Evidence (PMID 9139719; in vitro): In this study, we show that efficient phosphorylation of HSSB-p34 by DNA-PK requires Ku as well as DNA. The DNA-PK phosphorylation sites in HSSB-p34 have been mapped at Thr-21 and Ser-33. Kinetic studies demonstrated that a phosphate residue is first incorporated at Thr-21 followed by the incorporation of a second phosphate residue at Ser-33.